Olivose
KEGG compound C21054
Also called: D-Olivose; 2,6-Dideoxy-D-arabino-hexopyranose

Properties:
Formula: C6H12O4
Exact mass: 148.0736
Mol weight: 148.16

Cross-references:
PubChem: 254816279
ChEBI: 139377
PDB-CCD: DDA[PDBj]
